ZNF284
Organism: Homo sapiens
Identifier: Q2VY69
Protein name: Zinc finger protein 284

Regulation collected from pathway and interaction resources:
- Transcription factors without a cited paper, each regulates transcription of ZNF284: STAT1 [HOCOMOCO, KEGG, DoRothEA confidence C]

Intercellular roles and location: intracellular